Organism: Glaesserella parasuis serovar 5 (strain SH0165) (Haemophilus parasuis)

Sub-pathway: phosphatidylethanolamine from CDP-diacylglycerol
Step 2 of 2: Phosphatidylserine decarboxylase proenzyme, gene psd (HAPS_1207), UniProt B8F658, EC 4.1.1.65
  a 1,2-diacyl-sn-glycero-3-phospho-L-serine + H(+) = a 1,2-diacyl-sn-glycero-3-phosphoethanolamine + CO2 [RHEA:20828]
  Cofactors: pyruvate
  Location: Cell membrane; Peripheral membrane protein
  Function: Catalyzes the formation of phosphatidylethanolamine (PtdEtn) from phosphatidylserine (PtdSer).
  Evidence for the pathway: by sequence model

Pathway: phosphatidylethanolamine biosynthesis (phospholipid metabolism) in Glaesserella parasuis serovar 5 (strain SH0165) (Haemophilus parasuis).
